Ptgs1, prostaglandin-endoperoxide synthase 1 (Mus musculus)
===========================================================

Lipid-related gene in the LIPID MAPS Proteome Database (LMP001934). Gene ID 19224. UniProt P22437.

Synonyms: COX1; Cox-1; Cox-3; PGHS-1; PHS 1; Pghs1
Alternate names: prostaglandin G/H synthase 1; PGH synthase 1; cyclooxygenase-1; prostaglandin H2 synthase 1
Map Location: 2 B 2 24.19 cM
EC Number: 1.14.99.1
Summary: This is one of two genes encoding similar enzymes that catalyze the conversion of arachinodate to prostaglandin. The encoded protein regulates angiogenesis in endothelial cells, and is inhibited by nonsteroidal anti-inflammatory drugs such as aspirin. Based on its ability to function as both a cyclooxygenase and as a peroxidase, the encoded protein has been identified as a moonlighting protein. [provided by RefSeq, Jan 2014]
Catalytic Activity: Arachidonate + AH(2) + 2 O(2) = prostaglandin H(2) + A + H(2)O.
Cofactor: Name=heme b; Xref=ChEBI:CHEBI:60344; Evidence={ECO:0000250}; Note=Binds 1 heme b (iron(II)-protoporphyrin IX) group per subunit. {ECO:0000250};
Function: Converts arachidonate to prostaglandin H2 (PGH2), a committed step in prostanoid synthesis. Involved in the constitutive production of prostanoids in particular in the stomach and platelets. In gastric epithelial cells, it is a key step in the generation of prostaglandins, such as prostaglandin E2 (PGE2), which plays an important role in cytoprotection. In platelets, it is involved in the generation of thromboxane A2 (TXA2), which promotes platelet activation and aggregation, vasoconstriction and proliferation of vascular smooth muscle cells.
Pathway: Lipid metabolism; prostaglandin biosynthesis.
Similarity: Belongs to the prostaglandin G/H synthase family. {ECO:0000305}.
Similarity: Contains 1 EGF-like domain. {ECO:0000255 PROSITE- ProRule:PRU00076}.
Subcellular Location: Microsome membrane; Peripheral membrane protein. Endoplasmic reticulum membrane; Peripheral membrane protein.
Subunit: Homodimer.
KEGG pathways: Platelet activation; Serotonergic synapse
BioCyc pathways: biosynthesis of prostaglandins
GO function: dioxygenase activity (IEA); heme binding (IEA); metal ion binding (IEA); peroxidase activity (IEA); prostaglandin-endoperoxide synthase activity (IEA)
GO process: cyclooxygenase pathway (IEA); inflammatory response (IEA); keratinocyte differentiation (NAS); prostaglandin biosynthetic process (IMP); prostaglandin metabolic process (IMP); regulation of blood pressure (IMP); regulation of cell proliferation (IGI); response to oxidative stress (IEA)
GO component: cytoplasm (IDA); endoplasmic reticulum (IEA); membrane (IEA); photoreceptor outer segment (IDA)
Domains: Epidermal growth factor-like domain; Haem peroxidase, animal; Haem_peroxidase; Prostaglandin G/H synthase 1